ZBTB7A (Homo sapiens): relations recorded in Comparative Toxicogenomics Database
Gene-to-gene relations here were derived automatically, often by joining two papers through a shared chemical. They need not mean that one gene acts on the other.

ZBTB7A changes the state of PTK2 [PMID 25875864].
ZBTB7A has its expression controlled by EP300 [PMID 25875864]; HDAC1 [PMID 25875864]; SP1.
ZBTB7A is affected by 2-palmitoylglycerol [PMID 37199045]; 5-fluorouracil [PMID 15352031]; Aflatoxin B2 alpha [PMID 30157460]; Arsenic [PMID 25304211]; Delta(9)-tetrahydrocannabinol [PMID 29691375]; FR900359 [PMID 37730182]; Resveratrol [PMID 25875864]; aflatoxin B1 [PMID 30157460]; all-trans-retinoic acid [PMID 33167477]; atrazine [PMID 22378314]; benzo[a]pyrene [PMID 27901495]; benzo[e]pyrene [PMID 30157460]; bisphenol A [PMID 31601247, 34947998, 36232920, 36737804]; butanal [PMID 26079696]; cadmium atom [PMID 35301059]; caffeine [PMID 35688186]; cisplatin [PMID 27594783]; copper(II) sulfate [PMID 19549813]; coumarin [PMID 35688186]; cyclosporin A [PMID 25562108]; dicrotophos [PMID 28302478]; doxorubicin [PMID 29803840]; fulvestrant [PMID 31601247]; leflunomide [PMID 28988120]; methapyrilene [PMID 30157460].
ZBTB7A is affected by ozone [PMID 35430440]; paracetamol [PMID 21420995]; temozolomide [PMID 25875864]; valproic acid [PMID 29154799].
ZBTB7A is in a complex with EP300; HDAC1; SP1.